PMVK, phosphomevalonate kinase (Macaca mulatta)

Lipid-related gene in the LIPID MAPS Proteome Database (LMP014642). Gene ID 717014. UniProt F6TMG1.

Alternate names: phosphomevalonate kinase;
Map Location: chromosome:1
KEGG pathways: C5 isoprenoid biosynthesis, mevalonate pathway; Metabolic pathways; Peroxisome; Terpenoid backbone biosynthesis
GO function: ATP binding (IEA); phosphomevalonate kinase activity (IEA)
GO process: cholesterol biosynthetic process (IEA); response to cholesterol (IEA)
GO component: cytosol (IEA); extracellular vesicular exosome (IEA); membrane (IEA); peroxisome (IEA)
Domains: Higher eukaryotic phosphomevalonate kinase; P-loop containing nucleoside triphosphate hydrolase